Ortholog: riboflavin transport system permease protein
KEGG ortholog K23512
Symbol: rfuD

[Pathways]
  ABC transporters (map02010)

[Functional classification]
  KEGG Orthology (KO) > Brite Hierarchies > Protein families: signaling and cellular processes > Transporters
  Transporters > ABC transporters, prokaryotic type > Saccharide, polyol, and lipid transporters > Riboflavin transporter

[Cross-references]
  COG: COG1079
  TC: 3.A.1.2.28

[References]
  Deka RK et al. Evidence for an ABC-type riboflavin transporter system in pathogenic spirochetes. MBio 4:e00615-12 (2013) doi:10.1128/mBio.00615-12
